KEGG analysis of identified proteins on chemo-blended Ag NPs’ exposure
Proteomic Analysis of the Effect of Inorganic and Organic Chemicals on Silver Nanoparticles in Wheat. Hafiz Muhammad Jhanzab, et al. Int J Mol Sci. 2019 Feb;20(4):825. PMC6412406, F4

KEGG analysis of identified proteins on chemo-blended Ag NPs’ exposure. Pathway of glycolysis mapped by KEGG based on identified proteins treated with chemo-blended Ag NPs. Wheat plants were treated with Ag NPs mixed with organic and inorganic chemicals. Each square of black and white indicates a decreased or increased response, respectively, in ratio compared with untreated plants.
